# TGFb
Type: protein family
Organism: Homo sapiens
Identifier: SIGNOR-PF5
Members: TGFB1, TGFB3, TGFB2

Curated causal relations that act on it:
M2_polarization (phenotype) up-regulates TGFb (protein family) (indirect).
  Evidence (PMID 32454942; Homo sapiens, macrophage): Macrophages and microglia show a high plasticity and have been arbitrarily classified into "M1" (proinflammatory) and "M2" (prorepair, anti-inflammatory) phenotypes depending on their activation state, although it is now widely accepted that this classification is hugely oversimplified, particularly for microglia, and only partially reflects the real situation. M2 polarized cells express a variety of anti-inflammatory mediators, such as IL-4, IL-10, and transforming growth factor-β (TGF-β), and contribute to immunoregulation